Exon junction core complex, MAGOHB variant
Organism: Homo sapiens
Complex Portal accession: CPX-682
Also called: EJC; exon-exon junction complex
Assembly: Heterotetramer

Plays a role in translation, surveillance and localization of the maturing mRNA molecules. Deposited by spliceosomes at a conserved position of a pre-messenger RNA strand located upstream of exon junctions formed during RNA splicing. The EJC remains stably bound at this position as the mature messenger ribonucleoprotein particle is exported to the cytoplasm, potentially promoting export through its close association with the TREX complex. Binds RNA primarily through EIF4A3, a sequence-independent DEAD box protein that grasps RNA stably only when associated with its partners, RBM8A/Y14 and MAGOHB which inhibit the DEAD-box protein EIF4A3 ATPase activity, trapping the ATP-bound EJC core onto spliced mRNA in a stable conformation. The EJC core serves as a binding platform for additional factors which together then interface with numerous machineries controlling mRNA export, translation, and decay. Discriminates between premature and normal translation termination events by providing architectural information regarding the position of (former) introns. When translation terminates on an mRNA upstream of at least one EJC, UPF3 (Q9H1J1/Q9BZI7) and its cofactors UPF1 (Q9H1J1) and UPF2 (Q9HAU5) orchestrate a series of events that destabilize the message by a process known as nonsense-mediated mRNA decay (NMD). Also enhances translation of newly synthesized mRNAs through interactions between POLDIP3 (Q9BY77) and activated S6-kinase.

Properties: The EJC structure resembles an L-shaped molecule structurally divided into two binary complexes EIF4A3-Btz at the base of the assembly and MAGOHB-Y14 arranged almost perpendicularly to it. The alpha-helical surface of MAGOHB interacts with the beta-sheet surface of the RNA binding domain of Y14. The domain organization of EIF4A3 is typical of the DEAD-box family of proteins, with two RecA-like domains that are arranged to form a deep interdomain cleft where ATP binds. Single-stranded RNA binds with an overall bent conformation in a shallow cleft across the two RecA-like domains and is flanked on one side by Btz. Btz extends with two separate stretches over both domains of eIF4A3 and also contacts MAGOHB. The MAGOHB-Y14 heterodimer interacts mainly with domain 2 of EIF4A3 but also docks into the interdomain cleft.

Gene Ontology: exon-exon junction complex (GO:0035145); single-stranded RNA binding (GO:0003727); regulation of nuclear-transcribed mRNA catabolic process, nonsense-mediated decay (GO:2000622); ATP binding (GO:0005524); mRNA export from nucleus (GO:0006406)

Components:
1. CASC3 (Protein CASC3, UniProt O15234), 1 copy
2. EIF4A3 (Eukaryotic initiation factor 4A-III, UniProt P38919), 1 copy
3. MAGOHB (Protein mago nashi homolog 2, UniProt Q96A72), 1 copy
4. RBM8A (RNA-binding protein 8A, UniProt Q9Y5S9), 1 copy

PDB structures: 2j0u
Evidence: biological system reconstruction evidence based on paralogy evidence used in manual assertion (ECO:0005546)
References: PMID 21289489, PMID 18164611, PMID 16923391, PMID 11532962, PMID 19478851